Reaction: 1,2-Diacyl-sn-glycerol (1,2-di-(9Z)-octadecenoyl, 18:1(9Z)/18:1(9Z)) + octadecanoate = Triacylglycerol (18:1(9Z)/18:1(9Z)/18:0) + H2O
Not balanced or not checked.
Compounds:
- 1,2-Diacyl-sn-glycerol (1,2-di-(9Z)-octadecenoyl, 18:1(9Z)/18:1(9Z)) (MNXM145565; biggM:12dgr1819Z1819Z)
- octadecanoate (MNXM236; chebi:25629), C18H35O2, charge -1, SMILES CCCCCCCCCCCCCCCCCC(=O)[O-]
- Triacylglycerol (18:1(9Z)/18:1(9Z)/18:0) (MNXM730418; seedM:cpd30600)
- H2O (WATER; mnx:WATER), H2O, charge 0, SMILES [H]O[H]

The same reaction in each source database:
- ModelSEED: H2O + Triacylglycerol (18:1(9Z)/18:1(9Z)/18:0) = H+ + ocdca + 1,2-Diacyl-sn-glycerol (1,2-di-(9Z)-octadecenoyl, 18:1(9Z)/18:1(9Z))

Names: triacylglycerol acylhydrolase (18:1(9Z)/18:1(9Z)/18:0); R_TAGAH1819Z1819Z180

Source identifiers: ModelSEED rxn35130
MetaNetX MNXR180858
